MAFG
Organism: Homo sapiens
Identifier: O15525
Protein name: Transcription factor MafG

Regulation collected from pathway and interaction resources:
MAPK3 (Mitogen-activated protein kinase 3) acts on MAFG [PhosphoSite, REACH, Sparser; PMID 25219500, 26787892, 28533659]
CREBBP (Histone lysine acetyltransferase CREBBP) acts on MAFG [HPRD, HPRD-phos; PMID 11154691]
HOXD12 (Homeobox protein Hox-D12) inhibits MAFG [HPRD, SIGNOR; PMID 11036080]
PRRX1 (Paired mesoderm homeobox protein 1) inhibits MAFG [HPRD, SIGNOR; PMID 11036080]
hsa-miR-146a-3p targets the mRNA of MAFG [miRTarBase; PMID 32176822]
hsa-miR-4660 targets the mRNA of MAFG [miRTarBase; PMID 33868783]
Acetylation at Lys53 by CREBBP [HPRD; PMID 11154691]
Acetylation at Lys60 by CREBBP [HPRD; PMID 11154691]
Acetylation at Lys71 by CREBBP [HPRD; PMID 11154691]
Acetylation at Lys76 by CREBBP [HPRD; PMID 11154691]
Phosphorylation at Ser124 by MAPK3 [PhosphoSite, REACH, Sparser; PMID 25219500, 28533659]
Binding partners, no direction known: BACH1 [HINT, IntAct, Lit-BM-17; PMID 20102225, 26496610, 33961781, 23661758, 19011633]; BACH2 [HINT, HuRI, IntAct; PMID 33961781, 23661758, 32296183]; CHD3 [HPRD, SPIKE; PMID 16169070]; HIF1A [Lit-BM-17, SPIKE; PMID 18538669]; MAFG [BioGRID, HINT, HPRD, IntAct, Lit-BM-17; PMID 9166829, 20102225, 9195958, 23661758]; MED31 [HPRD, SPIKE; PMID 16169070]; NFE2 [HINT, HPRD, SPIKE; PMID 20102225, 9150357, 9166829, 16189514]; NFE2L1 [HINT, HPRD, IntAct, Lit-BM-17, SPIKE; PMID 20102225, 37398436, 8932385, 9150357, 9421508, 23661758, 16189514]; NFE2L3 [HINT, IntAct; PMID 20102225, 33961781, 23661758]; PAX6 [HPRD, SPIKE; PMID 11036080, 16189514]; VIM [HPRD, SPIKE; PMID 16169070]

Intercellular roles and location: intracellular